MNXR149479: ent-kaur-16-en-19-oate,[reduced NADPH---hemoprotein reductase]:oxygen oxidoreductase (hydroxylating)

Reaction: 6beta,7beta-Dihydroxykaurenoic acid + [Oxidized NADPH---hemoprotein reductase] + H2O = [Reduced NADPH---hemoprotein reductase] + ent-7alpha-hydroxykaur-16-en-19-oate + O2
Not balanced or not checked.
EC numbers: 1.14.14.107 (ent-kaurenoic acid monooxygenase)

The same reaction in each source database:
- KEGG R06296 (ent-kaur-16-en-19-oate,[reduced NADPH---hemoprotein reductase]:oxygen oxidoreductase (hydroxylating)): ent-7alpha-Hydroxykaur-16-en-19-oic acid + [Reduced NADPH---hemoprotein reductase] + Oxygen <=> 6beta,7beta-Dihydroxykaurenoic acid + [Oxidized NADPH---hemoprotein reductase] + H2O
